Guard cells , leaf
Arabidopsis thaliana, GreenCells

Tissue: leaf

Published markers (1):
- ICE1 (basic helix-loop-helix (bHLH) DNA-binding superfamily protein): SCRM; https://doi.org/10.1126/sciadv.abg8466
